Organism: Homo sapiens
Source: DisGeNet, disease

Members (6):
- APC, CSF3R, FLT3, IL1B, KRAS, NRAS

Category: Leukocytosis